Type: synthetic organic

Targets:
1. DP2 receptor [PTGDR2] (agonist, full agonist; pKi 7.4-8.5; human; PMID 12721327, 12466225, 16256979)
2. DP2 receptor [Ptgdr2] (agonist, full agonist; pKi 7.5-7.7; mouse; PMID 12721327, 16030019)

Ligand: 13,14-dihydro-15-keto-PGD2